Type: complex
Organism: Homo sapiens

Targets:
- [this complex] up-regulates Phospholipid_translocation (phenotype) (indirect). PMID 30509129

Regulator: ATP11B-CDC50A P4-ATPase complex
Identifier: SIGNOR-C681
Members: TMEM30A, ATP11B